# Rucaparib phosphate (USAN)
KEGG drug D10157

Properties
- Formula: C19H18FN3O. H3PO4
- Exact mass: 421.1203
- Mol weight: 421.36

Efficacy
- Antineoplastic, PARP inhibitor

Targets
- PARP1
- PARP2
- PARP3

Pathways of the targets
- Base excision repair (hsa03410)
- Apoptosis (hsa04210)
- Necroptosis (hsa04217)

Class
- Antineoplastic
- DG02942  PARP inhibitor

Classification
- Anatomical Therapeutic Chemical (ATC) classification > L ANTINEOPLASTIC AND IMMUNOMODULATING AGENTS > L01 ANTINEOPLASTIC AGENTS > L01X OTHER ANTINEOPLASTIC AGENTS > L01XK Poly (ADP-ribose) polymerase (PARP) inhibitors > L01XK03 Rucaparib
- Drug groups > Antineoplastic > DG02942  PARP inhibitor > DG01864  Rucaparib
- Target-based classification of drugs > Enzymes > Transferases (EC2) > Pentosyltransferases > PARP1
- Target-based classification of drugs > Enzymes > Transferases (EC2) > Pentosyltransferases > PARP2
- Target-based classification of drugs > Enzymes > Transferases (EC2) > Pentosyltransferases > PARP3

Comment
- ATC code: L01XK03
- Chemical structure group: DG01864
- Product (DG01864): D10982<US>

Cross-references
- CAS: 459868-92-9
- PubChem: 135626875
- LigandBox: D10157
